Caption: Increased amyloidogenicity, blood-brain barrier (BBB) damage, and dysregulated RAGE and LRP-1 expression induce neuronal Aβ deposition. The pro-inflammatory cytokines (as opposed to anti-inflammatory ones) secreted by the astrocytes and microglia promote the amyloidogenic pathway of APP processing towards Aβ. Glia-mediated inflammation also induces vascular dysfunction involving dysregulated activation of MMPs and altered RAGE and LRP-1-dependent Aβ clearance from the brain, overall increasing neuronal Aβ deposition.
Paper: Role of Neuron and Glia in Alzheimer’s Disease and Associated Vascular Dysfunction. Sanghamitra Bandyopadhyay. Front Aging Neurosci. 2021;13:653334. PMC8239194, F2
Pathway figure: Neuron and Glia in Alzheimer’s Disease and Associated Vascular Dysfunction
